Pro- and anti-inflammatory effects of heat and heat shock proteins
Opposing roles for heat and heat shock proteins in macrophage functions during inflammation: a function of cell activation state?. Chen-Ting Lee, et al. Front Immunol. 2012;3:140. PMC3365480, F1

Pro- and anti-inflammatory effects of heat and heat shock proteins. Fever range temperature exerts both positive and negative effects on macrophage pro-inflammatory cytokine production. We proposed that these opposing effects may depend on the activation stage of macrophages as well as the cellular location of heat shock proteins. First, in the initiation phase of macrophage activation, fever range temperature enhances the production of LPS-induced pro-inflammatory cytokines TNF-α, IL-6, and NO. (1) This thermally enhanced cytokine production is associated with an induction of HSP70/72 in these cells. (2) HSP70 can then be released into the extracellular environment, and (3) exerts its cytokine effect through the CD14/TLR pathway. (4) This leads to the activation of NF-κB and MAPK pathway and subsequent cytokine gene transcription. On the other hand, fever-range temperature can also suppress LPS-induced TNF-α, IL-6, and IL-1β production and HMGB-1 release. (5) This is due to thermally induced HSF-1 binding directly to the heat shock response element in the cytokine promoter region and functions as a transcriptional repressor. (6) In addition, LPS and heat treatment can also induce HSP70 expression. HSP70 then binds to TRAF6 or IKK and inhibits subsequent NF-κB activation and cytokine production.

Automatic matches of the figure's words to Homo sapiens gene names (unchecked): CD14, IL1B, HMGB1, TRAF6
